One subsystem of Taffi2014 - Extension of metabolic reconstruction of Pseudomonas putida KT2440 with aerobic pathway of PCBs degradation (BioModels MODEL1407250000), a genome-scale metabolic model of Pseudomonas putida: 4 reactions and 6 genes.

1. Glycolate oxidase, EC 1.1.3.15
   Glycolate + O2 => Glyoxylate + Hydrogen peroxide  (cytoplasm)
   Genes: (PP_3745) and (PP_3746) and (PP_3747)
   Evidence: PMID 5963505, 11283302, 12534463

2. glyoxalate carboligase, EC 4.1.1.47
   2 Glyoxylate + H+ => 2-Hydroxy-3-oxopropanoate + CO2  (cytoplasm)
   Genes: PP_4297
   Evidence: PMID 5963505, 11283302, 12534463

3. hydroxypyruvate isomerase, EC 5.3.1.22
   Hydroxypyruvate <=> 2-Hydroxy-3-oxopropanoate  (cytoplasm)
   Genes: PP_4298
   Evidence: PMID 5963505, 11283302, 12534463

4. tartronate semialdehyde reductase, EC 1.1.1.60
   2-Hydroxy-3-oxopropanoate + H+ + NADH <=> (R)-Glycerate + NAD+  (cytoplasm)
   Genes: PP_4299
   Evidence: PMID 5963505, 11283302, 12534463

Genes: PP_4297, PP_3745, PP_3746, PP_3747, PP_4298, PP_4299

Subsystem: Glycolate metabolism